RNU7-45P (Homo sapiens): relations recorded in Comparative Toxicogenomics Database

RNU7-45P is affected by S-(1,2-dichlorovinyl)-L-cysteine [PMID 35811015]; lipopolysaccharide [PMID 35811015].